Capa
Organism: Drosophila melanogaster
Protein name: Cardio acceleratory peptide 2b

Receptors in cell-cell communication lists:
- CapaR (Neuropeptides capa receptor): listed by FlyPhoneDB, FlyPhoneDB2; other; high rank; annotation
- PK1-R (Pyrokinin-1 receptor): listed by FlyPhoneDB, FlyPhoneDB2; other; high rank; annotation
- PK2-R2: listed by FlyPhoneDB, FlyPhoneDB2; other; high rank; annotation